2-aminobenzoate-CoA ligase
KEGG ortholog K08295
Symbol: abmG
EC: 6.2.1.32

## Reactions catalysed
- ATP + Anthranilate + CoA <=> AMP + Diphosphate + Anthraniloyl-CoA (R00982)

## Pathways
- Aminobenzoate degradation (map00627)
- Biosynthesis of secondary metabolites (map01110)
- Microbial metabolism in diverse environments (map01120)

## Functional classification
- Enzymes > 6. Ligases > 6.2  Forming carbon-sulfur bonds > 6.2.1  Acid-thiol ligases > 6.2.1.32  anthranilate---CoA ligase

## Cross-references
- COG: COG0365
- GO: 0018860

## References
- Schuhle K et al. Two similar gene clusters coding for enzymes of a new type of aerobic 2-aminobenzoate (anthranilate) metabolism in the bacterium Azoarcus evansii. J Bacteriol 183:5268-78 (2001) doi:10.1128/JB.183.18.5268-5278.2001
